TOP2B: pathway-derived functional interactions
Reactome functional interaction network. Organism: Homo sapiens.

- TOP2B is acted on by [catalysis, shared input] SUMO1, UBE2I.
- TOP2B is functionally linked, without direction, to [same complex] ARID1A, BAF53A, BAZ1B, CHAF1A, RXRA, SMARCC2, SUPT16H.
- TOP2B is functionally linked, without direction, to [same reaction] MED1, SNW1.